# futibatinib
Type: synthetic organic, approved drug

Targets:
- fibroblast growth factor receptor 1 [FGFR1] (inhibitor, inhibition, non-selective; pIC50 8.4; human)
- fibroblast growth factor receptor 2 [FGFR2] (inhibitor, inhibition; pIC50 9.0; human)
- fibroblast growth factor receptor 3 [FGFR3] (inhibitor, inhibition, non-selective; pIC50 9.3; human)
- fibroblast growth factor receptor 4 [FGFR4] (inhibitor, inhibition, non-selective; pIC50 8.5; human)